# Quercetin 3-sophorotrioside
KEGG compound C12668
Also called: Quercetin 3-O-beta-D-glucosyl-(1->2)-beta-D-glucosyl-(1->2)-beta-D-glucoside

Properties
  Formula: C33H40O22
  Exact mass: 788.2011
  Mol weight: 788.66

Reactions
  Quercetin 3-O-beta-D-glucosyl-(1->2)-beta-D-glucoside + UDP-glucose <=> Quercetin 3-sophorotrioside + UDP (R06813, EC 2.4.1.240)

Pathways
  Flavone and flavonol biosynthesis (map00944)

Classification
  Lipids > PK  Polyketides > PK12 Flavonoids > PK1211 Flavones and Flavonols
  Phytochemical compounds > Flavonoids > Flavonoids > Flavonols
  Glycosides > O-glycosides > Flavonoid glycosides > Flavones and flavonols

Cross-references
  CAS: 38681-85-5
  PubChem: 583058
  LIPIDMAPS: LMPK12112105
  KNApSAcK: C00005446
  NIKKAJI: J678.244B
